MNXR102155: Octanoate non-lipoylated apo domain ligase

Reaction: diphosphate (MNXM11) + Octanoate (protein bound) (MNXM147531) + AMP (MNXM728294) = ATP (MNXM3) + octanoate (MNXM750)
Not balanced or not checked.
Compounds:
- diphosphate (MNXM11; chebi:33019), HO7P2, charge -3, SMILES [H]OP(=O)([O-])OP(=O)([O-])[O-]
- Octanoate (protein bound) (MNXM147531; biggM:octapb)
- AMP (MNXM728294; chebi:456215), C10H12N5O7P, charge -2, SMILES NC1=NC=NC2=C1N=CN2[C@@H]1O[C@H](COP(=O)([O-])[O-])[C@@H](O)[C@H]1O
- ATP (MNXM3; chebi:30616), C10H12N5O13P3, charge -4, SMILES NC1=NC=NC2=C1N=CN2[C@@H]1O[C@H](COP(=O)([O-])OP(=O)([O-])OP(=O)([O-])[O-])[C@@H](O)[C@H]1O
- octanoate (MNXM750; chebi:25646), C8H15O2, charge -1, SMILES CCCCCCCC(=O)[O-]

The same reaction in each source database:
- BiGG OCTNLL (Octanoate non-lipoylated apo domain ligase): AMP C10H12N5O7P + Octanoate (protein bound) + Diphosphate = ATP C10H12N5O13P3 + H+ + Octanoate (n-C8:0)
